Palmitoylation–depalmitoylation cycle in eukaryotic cells

Organism: Plasmodium falciparum 3D7
Source: Malaria Parasite Metabolic Pathways (MPMP)

Proteins in the map:
- Acyl transferase: PF3D7_0403800 (alpha/beta hydrolase, putative); PF3D7_0805000 (alpha/beta hydrolase, putative)
- DHHC (EC 2.3.1.225): PF3D7_0202900 (palmitoyltransferase, putative); PF3D7_0303400 (palmitoyltransferase); PF3D7_1115900 (palmitoyltransferase DHHC9)
- DHHC (EC 2.3.1.-): PF3D7_0215900 (palmitoyltransferase, putative); PF3D7_0528400 (palmitoyltransferase); PF3D7_0609800 (palmitoyltransferase, putative); PF3D7_0714300 (palmitoyltransferase, putative); PF3D7_0932500 (palmitoyltransferase, putative); PF3D7_1027900 (palmitoyltransferase, putative); PF3D7_1121000 (palmitoyltransferase DHHC3); PF3D7_1321400 (palmitoyltransferase, putative); PF3D7_1322500 (palmitoyltransferase DHHC5)
- Palmutoyl protein thioesterase: PF3D7_0217900 (thioesterase/thiol ester dehydrase-isomerase, putative)

Category: Biochemistry > Post-translational - Single amino acid modification
